1-(4-ethynylphenyl)-4-propyl-2,6,7-trioxabicyclo(2.2.2)octane
Homo sapiens, Comparative Toxicogenomics Database, MeSH C091518

1-(4-ethynylphenyl)-4-propyl-2,6,7-trioxabicyclo(2.2.2)octane binds to protein:
- GABRB3 (PMID 11312652)
- GABRR1 (PMID 11879973)

Interactions in context:
- 1-(4-ethynylphenyl)-4-propyl-2,6,7-trioxabicyclo(2.2.2)octane binds to [GABRA1 protein binds to GABRB1 protein] (PMID 21111751)
- 1-(4-ethynylphenyl)-4-propyl-2,6,7-trioxabicyclo(2.2.2)octane binds to [GABRA1 protein binds to GABRB2 protein binds to GABRG2 protein] (PMID 14637376)
- 1-(4-ethynylphenyl)-4-propyl-2,6,7-trioxabicyclo(2.2.2)octane binds to [GABRA1 protein binds to GABRB3 protein] (PMID 21111751)
- Dieldrin inhibits the reaction [1-(4-ethynylphenyl)-4-propyl-2,6,7-trioxabicyclo(2.2.2)octane binds to [GABRA1 protein binds to GABRB2 protein binds to GABRG2 protein]] (PMID 14637376)
- gamma-Aminobutyric Acid affects the reaction [1-(4-ethynylphenyl)-4-propyl-2,6,7-trioxabicyclo(2.2.2)octane binds to [GABRA1 protein binds to GABRB2 protein binds to GABRG2 protein]] (PMID 14637376)
- gamma-Aminobutyric Acid promotes the reaction [1-(4-ethynylphenyl)-4-propyl-2,6,7-trioxabicyclo(2.2.2)octane binds to [GABRA1 protein binds to GABRB1 protein]] (PMID 21111751)
- gamma-Aminobutyric Acid promotes the reaction [1-(4-ethynylphenyl)-4-propyl-2,6,7-trioxabicyclo(2.2.2)octane binds to [GABRA1 protein binds to GABRB3 protein]] (PMID 21111751)
- Hexachlorocyclohexane inhibits the reaction [1-(4-ethynylphenyl)-4-propyl-2,6,7-trioxabicyclo(2.2.2)octane binds to [GABRA1 protein binds to GABRB2 protein binds to GABRG2 protein]] (PMID 14637376)
- Pentylenetetrazole inhibits the reaction [1-(4-ethynylphenyl)-4-propyl-2,6,7-trioxabicyclo(2.2.2)octane binds to [GABRA1 protein binds to GABRB2 protein binds to GABRG2 protein]] (PMID 14637376)
- Picrotoxin inhibits the reaction [1-(4-ethynylphenyl)-4-propyl-2,6,7-trioxabicyclo(2.2.2)octane binds to [GABRA1 protein binds to GABRB2 protein binds to GABRG2 protein]] (PMID 14637376)
- tert-butylbicyclo-2-benzoate inhibits the reaction [1-(4-ethynylphenyl)-4-propyl-2,6,7-trioxabicyclo(2.2.2)octane binds to [GABRA1 protein binds to GABRB2 protein binds to GABRG2 protein]] (PMID 14637376)
- tert-butylbicyclophosphorothionate inhibits the reaction [1-(4-ethynylphenyl)-4-propyl-2,6,7-trioxabicyclo(2.2.2)octane binds to [GABRA1 protein binds to GABRB2 protein binds to GABRG2 protein]] (PMID 14637376)
- 1-(4-ethynylphenyl)-4-propyl-2,6,7-trioxabicyclo(2.2.2)octane binds to [GABRA2 protein binds to GABRB2 protein binds to GABRG2 protein] (PMID 14637376)
- Dieldrin inhibits the reaction [1-(4-ethynylphenyl)-4-propyl-2,6,7-trioxabicyclo(2.2.2)octane binds to [GABRA2 protein binds to GABRB2 protein binds to GABRG2 protein]] (PMID 14637376)
- Hexachlorocyclohexane inhibits the reaction [1-(4-ethynylphenyl)-4-propyl-2,6,7-trioxabicyclo(2.2.2)octane binds to [GABRA2 protein binds to GABRB2 protein binds to GABRG2 protein]] (PMID 14637376)
- Pentylenetetrazole inhibits the reaction [1-(4-ethynylphenyl)-4-propyl-2,6,7-trioxabicyclo(2.2.2)octane binds to [GABRA2 protein binds to GABRB2 protein binds to GABRG2 protein]] (PMID 14637376)
- Picrotoxin inhibits the reaction [1-(4-ethynylphenyl)-4-propyl-2,6,7-trioxabicyclo(2.2.2)octane binds to [GABRA2 protein binds to GABRB2 protein binds to GABRG2 protein]] (PMID 14637376)
- tert-butylbicyclo-2-benzoate inhibits the reaction [1-(4-ethynylphenyl)-4-propyl-2,6,7-trioxabicyclo(2.2.2)octane binds to [GABRA2 protein binds to GABRB2 protein binds to GABRG2 protein]] (PMID 14637376)
- tert-butylbicyclophosphorothionate inhibits the reaction [1-(4-ethynylphenyl)-4-propyl-2,6,7-trioxabicyclo(2.2.2)octane binds to [GABRA2 protein binds to GABRB2 protein binds to GABRG2 protein]] (PMID 14637376)
- 1-(4-ethynylphenyl)-4-propyl-2,6,7-trioxabicyclo(2.2.2)octane binds to [GABRB3 protein binds to GABRB1 protein] (PMID 21111751)
- 1-(4-ethynylphenyl)-4-propyl-2,6,7-trioxabicyclo(2.2.2)octane binds to and results in decreased activity of GABRB3 protein (PMID 21111751)
- Endosulfan inhibits the reaction [1-(4-ethynylphenyl)-4-propyl-2,6,7-trioxabicyclo(2.2.2)octane binds to GABRB3 protein] (PMID 11312652)
- Etomidate inhibits the reaction [1-(4-ethynylphenyl)-4-propyl-2,6,7-trioxabicyclo(2.2.2)octane binds to GABRB3 protein] (PMID 21111751)
- fipronil inhibits the reaction [1-(4-ethynylphenyl)-4-propyl-2,6,7-trioxabicyclo(2.2.2)octane binds to GABRB3 protein] (PMID 11312652)
- Hexachlorocyclohexane inhibits the reaction [1-(4-ethynylphenyl)-4-propyl-2,6,7-trioxabicyclo(2.2.2)octane binds to GABRB3 protein] (PMID 11312652)
